Relations between molecules in a Homo sapiens pathway from PathBank.
Pathway Commons derived these pairs by rule from the database's reactions. Any PMIDs belong to those reactions, and may not test the pair.

- Each of ABCC8, ABCC9, KCNA5, KCND3, KCNE1, KCNE2, KCNH2, KCNIP2, KCNJ11, KCNJ2, KCNJ3, KCNJ4, KCNJ5, KCNJ8, KCNK1, KCNQ1 catalyses a step that precedes the step catalysed by ATP1A1, ATP1A2, ATP1A3, ATP1A4, ATP1B1, ATP1B2, ATP1B3, FXYD2 [PMID 2430951, 2477373, 2559024, 2838329, 8798450, 8918259 and 64 more]; HCN4.
- Each of ALG10B, SNTA1, SNTB1, SNTB2 catalyses a step that precedes the step catalysed by ATP1A1, ATP1A2, ATP1A3, ATP1A4, ATP1B1, ATP1B2, ATP1B3, FXYD2, HCN4.
- Each of ATP1A1, ATP1A2, ATP1A3, ATP1A4, ATP1B1, ATP1B2, ATP1B3, FXYD2 catalyses a step that precedes the step catalysed by ABCC8, ABCC9, KCNA5, KCND3, KCNE1, KCNE2, KCNH2, KCNIP2, KCNJ11, KCNJ2, KCNJ3, KCNJ4, KCNJ5, KCNJ8, KCNK1, KCNQ1 [PMID 2430951, 2477373, 2559024, 2838329, 8798450, 8918259 and 64 more]; ALG10B, SNTA1, SNTB1, SNTB2; DLG1, SCN5A, SCNN1A, SCNN1B, SCNN1D, SCNN1G [PMID 1309946, 1325650, 2430951, 2477373, 2559024, 2838329 and 51 more]; SLC8A1 [PMID 1374913, 2430951, 2477373, 2559024, 2838329, 8021246 and 12 more].
- Each of CACNA1C, CACNA2D2, CACNB1, TRPV5 catalyses a step that precedes the step catalysed by RYR2; SLC8A1 [PMID 1309948, 1374913, 2457808, 2844759, 5961668, 6218823 and 54 more].
- Each of CACNA1G, CACNA1H catalyses a step that precedes the step catalysed by RYR2, SLC8A1.
- Each of DLG1, SCN5A, SCNN1A, SCNN1B, SCNN1D, SCNN1G catalyses a step that precedes the step catalysed by ATP1A1, ATP1A2, ATP1A3, ATP1A4, ATP1B1, ATP1B2, ATP1B3, FXYD2 [PMID 1309946, 1325650, 2430951, 2477373, 2559024, 2838329 and 51 more]; HCN4.
- HCN4 catalyses a step that precedes the step catalysed by ABCC8, ALG10B, DLG1, KCNA5, KCND3, KCNE1, KCNE2, KCNH2, KCNIP2, KCNJ2, KCNJ3, KCNJ4, KCNJ5, KCNJ8, KCNK1, KCNQ1, SCN5A, SCNN1A, SCNN1B, SCNN1D, SCNN1G, SLC8A1, SNTA1, SNTB1, SNTB2; ABCC9, KCNJ11 [PMID 9023774, 9230439, 9452476, 9831708, 10025409, 10219239 and 55 more].
- SLC8A1 catalyses a step that precedes the step catalysed by ATP1A1, ATP1A2, ATP1A3, ATP1A4, ATP1B1, ATP1B2, ATP1B3, FXYD2 [PMID 1374913, 2430951, 2477373, 2559024, 2838329, 8021246 and 12 more]; CACNA1C, CACNA2D2, CACNB1, TRPV5 [PMID 1309948, 1374913, 2457808, 2844759, 5961668, 6218823 and 54 more]; CACNA1G, CACNA1H, HCN4.
- Each of ABCC8, ABCC9, KCNA5, KCND3, KCNE1, KCNE2, KCNH2, KCNIP2, KCNJ11, KCNJ2, KCNJ3, KCNJ4, KCNJ5, KCNJ8, KCNK1, KCNQ1 controls transport of the chemical potassium(1+) [PMID 9023774, 9230439, 9452476, 9831708, 10025409, 10219239 and 51 more].
- Each of ALG10B, DLG1 controls transport of the chemical potassium(1+).
- Each of ATP1A1, ATP1A2, ATP1A3, ATP1A4, ATP1B1, ATP1B2, ATP1B3 controls transport of the chemical sodium(1+) [PMID 2430951, 2477373, 2559024, 2838329, 8798450, 8918259 and 7 more]; potassium(1+) [PMID 2430951, 2477373, 2559024, 2838329, 8798450, 8833915 and 10 more].
- Each of CACNA1C, CACNA2D2 controls transport of the chemical calcium(2+) [PMID 1309948, 2457808, 2844759, 5961668, 6218823, 7641683 and 63 more].
- Each of CACNA1G, CACNA1H controls transport of the chemical calcium(2+).
- Each of CACNB1, TRPV5 controls transport of the chemical calcium(2+) [PMID 1309948, 2457808, 2844759, 5961668, 6218823, 8107964 and 49 more].
- FXYD2 controls transport of the chemical potassium(1+), sodium(1+) [PMID 2430951, 2477373, 2559024, 2838329, 8798450, 8918259 and 7 more].
- HCN4 controls transport of the chemical sodium(1+); potassium(1+) [PMID 9023774, 9230439, 9452476, 9831708, 10025409, 10219239 and 51 more].
- RYR2 controls transport of the chemical calcium(2+) [PMID 2298749, 2321095, 2536303, 7588753, 8809036, 9395096 and 10 more].
- Each of SCN5A, SCNN1A, SCNN1B, SCNN1D, SCNN1G controls transport of the chemical sodium(1+) [PMID 1309946, 1325650, 7720699, 8626462, 8987816, 9037075 and 38 more].
- SLC8A1 controls transport of the chemical calcium(2+), sodium(1+) [PMID 1374913, 8021246, 12406570, 20298697, 26421717].
- Each of SNTA1, SNTB1, SNTB2 controls transport of the chemical sodium(1+).
- Found in complexes with one another: ATP1A1, ATP1A2, ATP1A3, ATP1A4, ATP1B1, ATP1B2, ATP1B3, FXYD2 [PMID 14681455, 18075585, 19542013, 21228272, 25772291, 35803952 and 1 more].
- Found in complexes with one another: ABCC8, ABCC9, KCNJ11, KCNJ8 [PMID 9182806, 9382894, 9488482, 9831708, 10194514, 14681455 and 6 more].
- Found in complexes with one another: SCN5A, SNTA1, SNTB1, SNTB2 [PMID 14681455, 19899002, 29068540].
- Found in complexes with one another: ALG10B, KCNE2, KCNH2 [PMID 10219239, 14681455].
- Found in complexes with one another: CACNA1C, CACNA2D2, CACNB1.
- Found in complexes with one another: CACNA1G, CACNA1H.
- Found in complexes with one another: DLG1, KCNA5.
- Found in complexes with one another: KCND3, KCNIP2.
- Found in complexes with one another: KCNE1, KCNQ1 [PMID 12623297, 14681455, 20974964, 25037568].
- Found in complexes with one another: KCNJ2, KCNJ4.
- Found in complexes with one another: KCNJ3, KCNJ5 [PMID 9478984, 9765280, 14681455].
- Found in complexes with one another: TPM1, TPM2.

Genes (45): ABCC8, ABCC9, ALG10B, ATP1A1, ATP1A2, ATP1A3, ATP1A4, ATP1B1, ATP1B2, ATP1B3, CACNA1C, CACNA1G, CACNA1H, CACNA2D2, CACNB1, DLG1, FXYD2, HCN4, KCNA5, KCND3, KCNE1, KCNE2, KCNH2, KCNIP2, KCNJ11, KCNJ2, KCNJ3, KCNJ4, KCNJ5, KCNJ8, KCNK1, KCNQ1, RYR2, SCN5A, SCNN1A, SCNN1B, SCNN1D, SCNN1G, SLC8A1, SNTA1, SNTB1, SNTB2, TPM1, TPM2, TRPV5
Small molecules (3): calcium(2+); potassium(1+); sodium(1+)

Pathway: Bevantolol Action Pathway